Ligand: Gjb2
Organism: Mus musculus
Protein name: Gap junction beta-2 protein

Receptors in cell-cell communication lists:
1. Gjb2 (Gap junction beta-2 protein): listed by NeuronChatDB; Gap-junction-protein